EC 2.1.1.197: malonyl-[acyl-carrier protein] O-methyltransferase

Reaction catalysed:
- malonyl-[ACP] + S-adenosyl-L-methionine = malonyl-[ACP] methyl ester + S-adenosyl-L-homocysteine
Comments:
- Involved in an early step of biotin biosynthesis in Gram-negative bacteria.
- This enzyme catalyzes the transfer of a methyl group to the omega-carboxyl group of malonyl-[acyl-carrier protein] forming a methyl ester.
- The methyl ester is recognized by the fatty acid synthetic enzymes, which process it via the fatty acid elongation cycle to give pimelyl-[acyl-carrier-protein] methyl ester.
- While the enzyme can also accept malonyl-CoA, it has a much higher activity with malonyl-[acyl-carrier protein].
Class: Transferases (EC 2.-.-.-) > Transferring one-carbon groups (EC 2.1.-.-) > Methyltransferases (EC 2.1.1.-)
Rhea reactions: malonyl-[ACP] + S-adenosyl-L-methionine = malonyl-[ACP] methyl ester + S-adenosyl-L-homocysteine (RHEA:17105)
Cofactors recorded on its proteins: Mg(2+) (1)
Pathways recorded on its proteins:
- Cofactor biosynthesis; biotin biosynthesis (58)
- Cofactor biosynthesis; biotin biosynthesis; biotin from 7,8-diaminononanoate (1)

Swiss-Prot proteins (58 in 56 organisms):
- Acetivibrio thermocellus (strain ATCC 27405 / DSM 1237 / JCM 9322 / NBRC 103400 / NCIMB 10682 / NRRL B-4536 / VPI 7372) (Clostridium thermocellum): bioC (A3DBD7)
- Acinetobacter baylyi (strain ATCC 33305 / BD413 / ADP1): bioC (Q6FDV0)
- Alcanivorax borkumensis (strain ATCC 700651 / DSM 11573 / NCIMB 13689 / SK2): bioC (Q0VMD3)
- Anoxybacillus flavithermus (strain DSM 21510 / WK1): bioC (B7GHW9)
- Bacillus anthracis: bioC (Q81MB2)
- Bacillus cereus (strain ATCC 14579 / DSM 31 / CCUG 7414 / JCM 2152 / NBRC 15305 / NCIMB 9373 / NCTC 2599 / NRRL B-3711): bioC (Q818X2)
- Bacillus cytotoxicus (strain DSM 22905 / CIP 110041 / 391-98 / NVH 391-98): bioC (A7GSD9)
- Bacteroides fragilis (strain 638R): bioC (E1WTS2)
- Bacteroides fragilis (strain YCH46): bioC (Q64VX6)
- Bacteroides helcogenes (strain ATCC 35417 / DSM 20613 / JCM 6297 / CCUG 15421 / P 36-108): bioC (E6SRF9)
- Bacteroides thetaiotaomicron (strain ATCC 29148 / DSM 2079 / JCM 5827 / CCUG 10774 / NCTC 10582 / VPI-5482 / E50): bioC (Q8A7S9)
- Bordetella avium (strain 197N): bioCD (Q2KXN6)
- Brevibacillus brevis (strain 47 / JCM 6285 / NBRC 100599): bioC (C0Z787)
- Buchnera aphidicola subsp. Baizongia pistaciae (strain Bp): bioC (Q89AK7)
- Calditerrivibrio nitroreducens (strain DSM 19672 / NBRC 101217 / Yu37-1): bioC (E4TI44)
- Cellvibrio japonicus (strain Ueda107) (Pseudomonas fluorescens subsp. cellulosa): bioC (B3PI89)
- Chlorobium luteolum (strain DSM 273 / BCRC 81028 / 2530) (Pelodictyon luteolum): bioC (Q3B172)
- Chlorobium phaeovibrioides (strain DSM 265 / 1930) (Prosthecochloris vibrioformis (strain DSM 265)): bioC (A4SGV9)
- Coxiella burnetii (strain RSA 493 / Nine Mile phase I): bioC1 (Q83E64), bioC2 (Q83CU8)
- Dechloromonas aromatica (strain RCB): bioC (Q47C02)
- Enterobacter lignolyticus (strain SCF1): bioC (E3G327)
- Erwinia billingiae (strain Eb661): bioC (D8MPW4)
- Erwinia pyrifoliae (strain DSM 12163 / CIP 106111 / Ep16/96): bioC (D2T333)
- Escherichia coli (strain K12): bioC (P12999)
- Gallionella capsiferriformans (strain ES-2) (Gallionella ferruginea capsiferriformans (strain ES-2)): bioC (D9SJ16)
- Geobacter sulfurreducens (strain ATCC 51573 / DSM 12127 / PCA): bioC (Q749W5)
- Haemophilus ducreyi (strain 35000HP / ATCC 700724): bioC (Q7VL11)
- Haemophilus influenzae (strain ATCC 51907 / DSM 11121 / KW20 / Rd): bioC (P45249)
- Hahella chejuensis (strain KCTC 2396): bioC (Q2SBD7)
- Halalkalibacterium halodurans (strain ATCC BAA-125 / DSM 18197 / FERM 7344 / JCM 9153 / C-125) (Bacillus halodurans): bioC (Q9K623)
- Halorhodospira halophila (strain DSM 244 / SL1) (Ectothiorhodospira halophila (strain DSM 244 / SL1)): bioC (A1WVM4)
- Hamiltonella defensa subsp. Acyrthosiphon pisum (strain 5AT): bioC (C4K5L7)
- Herminiimonas arsenicoxydans: bioC (A4G5P1)
- Ilyobacter polytropus (strain ATCC 51220 / DSM 2926 / LMG 16218 / CuHBu1): bioC1 (E3H9W1), bioC2 (E3HCT1)
- Laribacter hongkongensis (strain HLHK9): bioC (C1D5S5)
- Legionella pneumophila subsp. pneumophila (strain Philadelphia 1 / ATCC 33152 / DSM 7513): bioC (Q5ZT34)
- Magnetococcus marinus (strain ATCC BAA-1437 / JCM 17883 / MC-1): bioC (A0L3L9)
- Marinomonas sp. (strain MWYL1): bioC (A6W0X8)
- Methylococcus capsulatus (strain ATCC 33009 / NCIMB 11132 / Bath): bioC (Q609U9)
- Methylovorus sp. (strain MP688): bioC (E4QJB8)
- Neorickettsia risticii (strain Illinois): bioC (C6V598)
- Nitrosospira multiformis (strain ATCC 25196 / NCIMB 11849 / C 71): bioC (Q2Y9Y6)
- Paenibacillus sp. (strain JDR-2): bioC (C6CWS7)
- Pectobacterium atrosepticum (strain SCRI 1043 / ATCC BAA-672) (Erwinia carotovora subsp. atroseptica): bioC (Q6D3C1)
- Porphyromonas gingivalis (strain ATCC BAA-308 / W83): bioC (Q7MUB2)
- Priestia megaterium (strain DSM 319 / IMG 1521) (Bacillus megaterium): bioC (D5DIV9)
- Prosthecochloris aestuarii (strain DSM 271 / SK 413): bioC (B4S687)
- Pseudescherichia vulneris (Escherichia vulneris): bioC (O06898)
- Pseudomonas paraeruginosa (strain DSM 24068 / PA7) (Pseudomonas aeruginosa (strain PA7)): bioC (A6UYW3)
- Saccharophagus degradans (strain 2-40 / ATCC 43961 / DSM 17024): bioC (Q21FY5)
- Salmonella typhimurium (strain LT2 / SGSC1412 / ATCC 700720): bioC (Q8ZQQ6)
- Serratia marcescens: bioC (P36571)
- Shewanella oneidensis (strain ATCC 700550 / JCM 31522 / CIP 106686 / LMG 19005 / NCIMB 14063 / MR-1): bioC (Q8EDK8)
- Teredinibacter turnerae (strain ATCC 39867 / T7901): bioC (C5BMZ8)
- Xylella fastidiosa (strain M23): bioC (B2IAI0)
- Yersinia pestis: bioC (Q7CH67)
